Tomm22 (MGI:MGI:2450248)
Organism: Mus musculus
Type: Gene Ontology causal activity model

Annotated activities:
- Tomm22 has protein binding; input Nipsnap1 [physical interaction: PMID 20497468]
Other statements:
- Tomm22 (located in mitochondrial inner membrane) [high throughput direct assay: PMID 12865426]
- Tomm22 (located in mitochondrion) [high throughput direct assay: PMID 18614015]